EEF2: innate immunity interactions
Curated in InnateDB. Organism: Homo sapiens.

ADRB2 physically associates with EEF2 (physical association). coimmunoprecipitation, epithelial cell, embryonic kidney cell line, PMID 23798571
GRK5 physically associates with EEF2 (physical association). pull down, epithelial cell, breast adenocarcinoma cell line, PMID 22952844
RNF2 (RING1B) physically associates with EEF2 (physical association). anti bait coimmunoprecipitation, epithelial cell, prostate gland, PMID 24457600